Text mining of the figure suggests these Homo sapiens genes: PDK1, PTEN, MTOR, PDCD4
Text mining of the figure suggests these Mus musculus genes: Pdk1, Pten, Mtor, Pdcd4, Rictor

Caption: Schematic representation of the PI3K/mTOR signaling pathway highlighting the phosphorylation sites tested in our cellular and biochemical assays.
Paper: Design, synthesis, and structure-activity relationships of 3-ethynyl-1H-indazoles as inhibitors of Phosphatidylinositol 3-kinase signaling pathway. Elisa Barile, et al. J Med Chem. ;53(23):8368-8375. PMC3131451, F1
Pathway figure: The PI3K/mTOR signaling pathway highlighting the phosphorylation sites tested in our cellular and biochemical assays
